Regulon: MetR regulon
Organism: Marinobacter aqueolei
Source: RegPrecise 3
Regulator type: Transcription factor
Regulation mode: repressor (activator)
Size: 2 genes in 2 operons
Method: comparative genomics reconstruction; positions are relative to the first gene's start codon
Biological process: Methionine biosynthesis
Effector: Homocysteine
Regulator family: LysR
Regulator locus tag: Maqu_0810
Regulog: MetR - Oceanospirillales/Alteromonadales

Regulated operons:
- metR. Sites: ATGGTATTATTTCAC at -21 (score 4.1); ATGAAAAAGATTCAC at 0 (score 4.6). Genes: metR (Maqu_0810): Homocysteine-responsive transcriptional regulator of methionine metabolism, LysR family.
- metE. Sites: GTGAATCTTTTTCAT at -104 (score 4.6); GTGAAATAATACCAT at -83 (score 4.1). Genes: metE (Maqu_0809): 5-methyltetrahydropteroyltriglutamate--homocysteine methyltransferase (EC 2.1.1.14).
